# hb (hunchback)

Organism: Drosophila melanogaster
Source: DroID transcription factor to gene interactions

Targets from REDfly-18-JAN-11 (2):
en, Ubx

Targets from modENCODE-24-JAN-11 (1228):
CG17712, heph, E(spl)malpha-BFM, CRMP, CG33155, ND-20, Uba4, Atg17, Nek2, numb, Rbfox1, RpL18A, CG13692, tal-1A, CG3655, Tcs1, CG32037, SP555, CG18596, Ocho, Inx3, yellow-e2, CG7382, CG16959, CG2246,
pyd, CG13894, CG2116, grn, sesB, Akt, Slik, ND-PDSW, m, SecS, coro, CG34266, Trf4-1, hts, CG13465, gish, usp, mub, mRpL2, MESR3, CG14506, emc, AlaRS-m, Moe, sqd,
inv, CG12974, CG17977, CG1902, ogre, Nin, PlexA, l(2)SH0834, Naa80, ph-p, Fs(2)Ket, wb, Drep2, CG8306, CG32066, Nadk1a, RpS16, sky, psq, COX5A, FucTA, CG34007, IntS2, spir, CG10147,
trn, CG4194, vnd, term, PIG-Wb, CG30161, Pp2A-29B, CG13921, atos, CG2182, CG6885, Bgb, px, tok, cad, bin3, BomT3, BobA, wcy, Hs6st, FBgn0265434, CG13775, PIG-B, Ir60b, Su(Tpl),
Gas41, sdk, CG12541, Gr5a, bmm, eIF4H1, Ldh, wdb, twi, SmB, CG13926, CG11357, crb, Nprl3, TP53INP, lncRNA:CR30055, TM9SF2, FBgn0036660, HPS4, CG4294, CG14502, CG15625, CG5902, nrv2, Nxt1,
smash, Rac2, E(spl)mbeta-HLH, BTBD9, trbd, sdt, Axud1, ThrRS, CG4022, RnrS, CG1486, msl-2, nub, HmgD, BORCS6, mbc, chn, sro, Pkn, CG32485, CG11583, comm2, MED10, Arf6, l(1)sc,
CG16890, CG9705, eIF4A, mnb, kst, ktub, MESR4, CG14323, Tm1, CG12241, Edg78E, Akap200, Rpp14b, aay, Daxx, wntD, Cap-G, Pfdn6, alphaTub84B, Ect3, roh, shot, blw, btsz, Kank,
IPIP, RpL7, Stim, skd, Sec61alpha, CG30338, Mppe, Ptr, Pldn, CG6937, BCL7-like, Panx, heca, pnt, CG11927, sisA, Ssdp, fra, DEF8, CG30349, Mpv17, CG12112, ben, tipE, SkpA,
CG7484, Neu2, dac, mirr, sog, Sf3a2, fzr, Pngl, D, Tdg, eas, Ssadh, SNCF, E(spl)m8-HLH, grh, Cph, Dredd, melt, ast, Smr, CG13937, CG18540, CG13001, tara, CG12863,
Isha, His3.3B, CG32263, ac, Lam, Sod3, CG13454, Pi3K68D, nuf, BtbVII, CG34231, flfl, gogo, pdm2, FBgn0262735, CG5131, CG3097, Rab40, CG33230, AGO2, fax, CG5715, CG14655, lok, miple2,
Nf1, Larp4B, slp1, hbn, kis, Atg6, ND-20L, MICU1, fs(1)h, CG9003, Uba1, Boh1, CG8620, hzg, Abd-B, CAH7, bnk, Dd, CG12054, bard, imd, RpS5a, FBgn0026370, Gk2, Dscam1,
Msp300, siz, Con, Pp2C1, corn, rho, Inx2, Fmr1, DUBAI, lin-28, CBP, PolH, AcCoAS, Pino, jigr1, CG8924, CG31688, uzip, mRpL43, Pgi, Bub1, phtm, ITP, fdl, Mettl3,
CG10979, Elp1, Cpsf73, CG5056, Rga, Itgbn, gt, cmb, Den1, CIAPIN1, Art1, bbx, CG34214, cas, CG7841, RapGAP1, Klp98A, FBgn0001981, brat, ND-B16.6, ABCB7, msb1l, CG6785, Sema1a, msi,
AGO1, CG7950, stwl, kdn, Fbxl7, CG6951, p115, E(z), pbl, CG13689, Dyb, PIG-C, Syx1A, fwd, Taf4, CG13716, klar, CG33111, FBgn0259705, CG6209, CG16974, CG7884, CG12194, gpp, CG43394,
FBgn0259979, stc, east, CG31626, slmo, CG11825, DIP1, glo, yrt, CG5986, CG5191, Mi-2, CG33107, Scsalpha2, Jhbp2, yps, Rox8, Ir68a, kibra, CG10914, CG17078, Ndf, milt, E(Pc), Mes2,
sens, LanB2, CG8173, Src64B, Hsp110, Sec23, CG8671, gb, Obp47b, Mbs, Vml, Pp1alpha-96A, simj, Vsx2, FBgn0004009, Grp170, hth, chinmo, Ero1L, slam, rod, NetA, CG13713, CG16717, Mat89Ba,
CG32262, scyl, Svil, nero, Edem2, Rpp14a, CG42562, vvl, aurB, mip130, CG43901, mys, CG11590, hyx, lolal, PyK, FBgn0005630, RN-tre, Bulli, CG14480, Septin5, lobo, trbl, fand, CG3253,
SoxN, Zwilch, Mgat2, Tsp42Ee, CG1324, Mcm5, drm, how, pum, Scgalpha, egr, l(3)neo38, CG14860, stai, cpa, FBXO11, CG9399, Su(H), gdl, EloA, Sp1, MEP-1, CycT, FBgn0259704, NHP2,
didum, Nhe2, Cnot4, run, CG13287, Cnep1r2, FBgn0014002, Su(P), FBgn0003328, iPLA2-VIA, Corp, Rap1, CG4565, ham, Fit1, Ref2, dup, eff, Tctp, rpr, mip40, trh, Klp10A, RpL27, Csk,
wol, FRG1, CG12016, su(sable), Su(z)12, homer, Nrt, CG7139, pod1, brwl, Rh5, Ptp99A, nsl1, CG34432, CG33474, Sema2a, CREG, gro, Ptpmeg, Tre1, Task7, Gasp, Sdc, Pop5, Hel25E,
CDK2AP1, CG32816, scrib, CG5742, Glut4EF, CG11601, bol, ScsbetaA, dia, rut, CG7059, Alh, Ip6k, CG6791, S, CG11018, Non2, ncm, alpha-Man-IIa, Ssb-c31a, CG42748, Drsl6, mRpL52, ctp, tay,
CG14757, Ser, hng1, mRpL4, gus, Cp110, Dfd, Mkp3, Stat92E, sick, Ubc2, step, p47, Hipk, HmgZ, CG15536, Su(var)205, sl, CG1354, B52, CG4455, bun, CG1316, Sap130, Lnk,
CG31606, FBgn0037636, Top3alpha, Hyls1, mgl, Dmtn, Gdi, Sam-S, Pgls, baz, Psc, lap, ed, CG4679, CG43658, lin, orion, CG42561, Rad23, FBgn0267727, ens, Pitslre, CG3502, Toll-6, dbr,
CG9171, CG33995, bi, Mettl2, eIF3h, Ubc6, CG13895, geko, wake, Rho1, MED24, zen2, tld, MFS14, CG2889, alph, Kif3C, CG31650, Kpc2, Fitm, PIG-K, ewg, Cyp6d5, sol, Ugt316A1,
CG3434, chif, Drat, jp, CG14995, SKIP, mam, CG2915, Krn, Gp150, SNF4Agamma, Nup98-96, CG14111, Miga, cic, N, Hsc70-4, larp, Pur-alpha, CG2924, kra, CG1265, zld, Oscillin, Fibp,
Z600, CG13603, Usp5, Setx, CG33774, tsr, Rab5, PAN3, Rad60, woc, Khc-73, ss, CG4452, Rbcn-3B, croc, Cpsf6, CG17233, prtp, Pex19, link, FBgn0086899, Spc25, Elba2, bowl, stx,
Hmt4-20, dan, mor, bchs, CG13326, CG8281, unc-119, Rpn8, CG8112, Ac3, CG14042, smg, MED25, PsGEF, Rm62, HDAC1, CG1806, sna, CG6191, mid, CG15019, Stam, Antp, Pten, Invadolysin,
tal-AA, XNP, H15, E(spl)m4-BFM, CG17129, fkh, tna, CG5731, CG6961, FBgn0013984, Bsg, DCP2, apt, Tdrd3, FBgn0250876, Rhau, sgl, Edem1, Best1, spn-A, MED6, rt, CG9922, mahe, Tango5,
Ilp3, Nf-YB, fliI, mei-P26, sstn, FBgn0015393, CycB3, Eato, stg, kel, CG10055, CG3638, unk, CG31041, shep, shg, E2f1, peng, sc, CG12107, Oda, CCT5, pb, Tis11, mute,
insv, CG15876, PSMG1, CG6583, senju, bou, Crz, CG3430, Cypl, Vha100-2, CG30015, Brd, CG30403, CG14424, Spred, nht, Egfr, Notum, smo, CG10543, FBgn0019886, DMAP1, tutl, lov, CG2930,
Ehbp1, zfh1, CG44774, Usp2, hid, CG11885, CG30429, dco, Gprk2, Ucp4A, Ciz1, bon, kmr, vg, S6KL, Liprin-alpha, Vps33B, CG5116, Trx2, Dtg, CG12581, Sbds, CG12818, aop, rib,
Tsp42Ed, CG16815, CG3919, dpn, tty, CG14937, CG6340, mira, Pdcd4, FBgn0041203, CG6479, l(1)10Bb, CG9485, Df31, hrg, RhoGAPp190, Csp, GstE14, CG4049, eIF4G1, CG18132, Su(z)2, corto, sbr, Lk6,
CG2059, neur, CG14492, nocte, sty, CG8031, CAH3, crok, CG15160, Hrb98DE, Rtnl1, Vha16-1, Atg8a, CG10077, dos, CG11362, Dora, Cdk5alpha, Tsp97E, CG6912, FBgn0035987, IFT57, bel, Ubr1, CG1542,
Prosap, Cip4, CG13124, EcR, RanBPM, asf1, sprt, SP1029, Deaf1, mxt, shn, pros, Cyp4g1, DnaJ-H, S6kII, Set8, Prp3, akirin, CG2201, CG32767, Bacc, CG44838, Nnf1a, stet, halo,
CheB93a, CG8773, KrT95D, Sox14, RhoGEF3, mri, TAF1B, Fur1, FBgn0031912, ebd2, CG13398, sfl, Pka-C1, FBgn0005592, Rgl, RalGPS, CG13096, pit, tll, Dok, FBgn0033342, Ama, CG31710, Trxr1, amos,
cindr, CG12986, CG14926, ras, CG42588, goe, CG34228, Dys, CG5087, aru, toc, adp, Mnt, Gapvd1, CG9837, Pdk1, Act5C, rdx, SdhAL, tefu, Tom, CG33158, IFT46, mRpS31, Atg5,
CG5937, nej, ND-19, CG10462, CG32243, Glut1, lig, blot, Ptp4E, pAbp, CG14135, CG34179, uif, Amun, kuk, gdl-ORF39, Shrm, CG43759, ry, velo, Cyp6a2, cav, Cat, Spindly, Polr3K,
Jhbp14, kuz, Ack-like, sm, CG2162, Sfxn2, CG3386, wap, Nup153, tkv, Synd, RpL22, CG1958, Amt, CG30183, CG16813, Esp, Actn, Sry-alpha, toy, Dek, Hpr1, Polr2G, rudhira, spin,
eIF4G2, CG31211, Gmap, CG1888, FBgn0037645, Ndfip, D2hgdh, Xe7, Mdr49, app, Sara, ND-13A, CG30389, odd, elav, CG4440, Smg5, drongo, Nhe1, CG1440, CtBP, FBgn0010575, ATPsynC, CG6700, TfAP-2,
Noa36, ND-MNLL, mRpS6, Bicra, sgg, CG4042, CG8142, CG4611, Orp8, pygo, kkv, Rfx, mts, Cnx14D, tal-3A, Lsp2, CG32772, twin, Not1, upd1, CG34433, CG14427, CG9863, Sec16, CG9663,
Diap1, chb, CG5815, mth, hydra, raskol, HnRNP-K, Vps8, Gug, CG4702, pcs, zen, KdelR, dpp, CR34254, CG1172, Pdp, Plc21C, PDCD-5, CG13334, CG31522, CG12391, pzg, Cul5, tsg,
Mgtor, nkd, noc, Tailor, dmt, dpa, Tim17b2, Vap33, Keap1, E(spl)m7-HLH, ph-d, l(3)76BDm, CG14915, CycG, Pisd, veil, phyl, CG1677, Cad74A, C3G, y, Acer, CG15743, Ripalpha, tou,
CG31523, seq, tko, x16, MTA1-like, Atu, spi, Mrtf, Hrb27C, arm, Lim1, Dpm2, jing, CG1620, CG15382, luna, oc, CG32982, Dp1, nito, Lrch, CG1910, PNPase, Rme-8, Hrb87F,
CG13711, ftz, GCS2beta, GstD11, tal-2A, dnt, Pits, Dph2, cl, pnr, SA1, CG8155, grsm, CG34334, Pfrx, CG8414, Polr3F, CG1824, CG14891, Fadd, Trp1, rin, CG33096, Dref, beat-VI,
Chchd2, Mad1, CG1416, CG42488, CG15628, ago, sni, CG14478, mas, Drak, Clc, Sirt1, Samuel, Ppa, boi, CG18536, ASPP, RasGAP1, CG7271, mus301, CG9921, Nt5c, out, l(3)L1231, Mabi,
cGlr2, Trl, Patsas, CG6983, CG14621, Sema1b, CG17648, CG6051, HDAC4, CG10479, CG13427, CG31797, CG10035, CG34224, beta-Spec, eIF2Bdelta, CG6398, ab, ec, Gli, Xrp1, CG11178, mRpL53, CG33262, crp,
upSET, CG32486, CG34015, KP78a, CG6244, Ctns, dunk, egh, Pus1, fry, tank, SmD3, CG12576, Mcm10, Fim, Elba1, Clamp, Ant2, CG4101, FoxK, Pgm2b, CG9328, RpL13, FBgn0000497, ZnT77C,
CG10674, Bruce, FBgn0086901, sli, Traf4, TyrRS, SIDL, CG15480, CycE, rtv, tsh, nab, srw, CG9948, mRpL51, CG6966, mtgo, sim, Reph, CG13653, pch2, HipHop, Btk, CG42238, ci,
dikar, TpnC73F, Cyp4c3, Gos28, Dsp1, sca, Rab39, Dlic, Hr39, SdhC, mod(mdg4), CG3984, CG11964, Galphai, AP-1gamma, lilli, CG7985, Pdss2, gcm2, CadN, CG10321, Tab2, dsh, scny, Ance,
wech, bur, Nepl7

Targets from modENCODE-24-JAN-11,REDfly-18-JAN-11 (7):
- eve (even skipped)
- salm (spalt major)
- kni (knirps)
- Kr (Kruppel)
- abd-A (abdominal A)
- hb (hunchback)
- hry (hairy)
